Organism: Pseudomonas syringae pv. syringae (strain B728a)

Sub-pathway: precorrin-2 from uroporphyrinogen III
Step 1 of 1: Siroheme synthase, gene cysG (Psyr_3174), UniProt Q4ZRL6, EC 2.1.1.107, 1.3.1.76, 4.99.1.4
  uroporphyrinogen III + 2 S-adenosyl-L-methionine = precorrin-2 + 2 S-adenosyl-L-homocysteine + H(+) [RHEA:32459]
  precorrin-2 + NAD(+) = sirohydrochlorin + NADH + 2 H(+) [RHEA:15613]
  siroheme + 2 H(+) = sirohydrochlorin + Fe(2+) [RHEA:24360]
  Function: Multifunctional enzyme that catalyzes the SAM-dependent methylations of uroporphyrinogen III at position C-2 and C-7 to form precorrin-2 via precorrin-1. Then it catalyzes the NAD-dependent ring dehydrogenation of precorrin-2 to yield sirohydrochlorin. Finally, it catalyzes the ferrochelation of sirohydrochlorin to yield siroheme.
  Evidence for the pathway: by sequence model

Sub-pathway: sirohydrochlorin from precorrin-2
Step 1 of 1: Siroheme synthase, gene cysG (Psyr_3174), UniProt Q4ZRL6, EC 2.1.1.107, 1.3.1.76, 4.99.1.4
  uroporphyrinogen III + 2 S-adenosyl-L-methionine = precorrin-2 + 2 S-adenosyl-L-homocysteine + H(+) [RHEA:32459]
  precorrin-2 + NAD(+) = sirohydrochlorin + NADH + 2 H(+) [RHEA:15613]
  siroheme + 2 H(+) = sirohydrochlorin + Fe(2+) [RHEA:24360]
  Evidence for the pathway: by sequence model

Sub-pathway: siroheme from sirohydrochlorin
Step 1 of 1: Siroheme synthase, gene cysG (Psyr_3174), UniProt Q4ZRL6, EC 2.1.1.107, 1.3.1.76, 4.99.1.4
  uroporphyrinogen III + 2 S-adenosyl-L-methionine = precorrin-2 + 2 S-adenosyl-L-homocysteine + H(+) [RHEA:32459]
  precorrin-2 + NAD(+) = sirohydrochlorin + NADH + 2 H(+) [RHEA:15613]
  siroheme + 2 H(+) = sirohydrochlorin + Fe(2+) [RHEA:24360]
  Function: Multifunctional enzyme that catalyzes the SAM-dependent methylations of uroporphyrinogen III at position C-2 and C-7 to form precorrin-2 via precorrin-1. Then it catalyzes the NAD-dependent ring dehydrogenation of precorrin-2 to yield sirohydrochlorin. Finally, it catalyzes the ferrochelation of sirohydrochlorin to yield siroheme.
  Evidence for the pathway: by sequence model

Pathway: siroheme biosynthesis (porphyrin-containing compound metabolism) in Pseudomonas syringae pv. syringae (strain B728a).
